FPR2: innate immunity interactions
Curated in InnateDB. Organism: Homo sapiens.

CCL23 interacts with FPR2 (physical association). competition binding, PMID 17513790